OR51E1 (olfactory receptor, family 51, subfamily E, member 1)
Signalling relations curated in SPIKE. Organism: Homo sapiens.

Member of: Olfactory receptors-F51 (family)